CHS2 (SGD:S000000242)
GO-CAM causal activity model. Organism: Saccharomyces cerevisiae S288C.

Annotated activities:
- CHS2 has chitin synthase activity [direct assay: PMID 9990311]
- CHS2 acts in chitin biosynthetic process [mutant phenotype: PMID 22573892]
- CHS2 acts in mitotic actomyosin contractile ring contraction [mutant phenotype: PMID 15772160]
Other statements:
- CHS2 (located in cellular bud neck (existence overlaps mitotic anaphase)) [direct assay: PMID 15772160]
- CHS2 (located in cellular bud neck (existence overlaps mitotic telophase)) [direct assay: PMID 8909536]